(Gal)3(Glc)1(GlcNAc)2(LFuc)2(Cer)1 (cpd21566) in ModelSEED biochemistry

KEGG G00081

Formed in:
- GDP-L-fucose + VI2Fuc-nLc6 <=> GDP + (Gal)3(Glc)1(GlcNAc)2(LFuc)2(Cer)1 (rxn39600)
Consumed in:
- GDP-L-fucose + (Gal)3(Glc)1(GlcNAc)2(LFuc)2(Cer)1 <=> GDP + (Gal)3(Glc)1(GlcNAc)2(LFuc)3(Cer)1 (rxn39660)